Coenzyme A biosynthesis in Laribacter hongkongensis (strain HLHK9)

Class: Cofactor biosynthesis

Sub-pathway: CoA from (R)-pantothenate
Step 1 of 5: Type III pantothenate kinase, gene coaX (LHK_03253), UniProt C1D6Y0, EC 2.7.1.33
  (R)-pantothenate + ATP = (R)-4'-phosphopantothenate + ADP + H(+) [RHEA:16373]
  Cofactors: NH4(+), K(+)
  Location: Cytoplasm
  Evidence for the pathway: by sequence model
